PLAAT3 (phospholipase A2, group XVI)
Signalling relations curated in SPIKE. Organism: Homo sapiens.

Interacts with: UBQLN1 (IP) [PMID 16189514, 16713569]; UBQLN4 (IP) [PMID 16713569]